Prkca: innate immunity interactions
Curated in InnateDB. Organism: Mus musculus.

Complex of 4 interactors (physical association). anti bait coimmunoprecipitation, lymphocyte, spleen, PMID 12618484
Prkca interacts with Ldb3 (physical association). anti tag coimmunoprecipitation, kidney cell line, PMID 10391924; affinity chromatography technology, PMID 10391924